EC 1.11.1.9: glutathione peroxidase (BRENDA) (part 6 of 8)
Reaction: 2 glutathione + H2O2 = glutathione disulfide + 2 H2O

Source tissue (continued):
- endothelial cell (primary); Homo sapiens [Zhang 2005]
- endothelial progenitor cell; Homo sapiens [He 2009]
- epicotyl; Pisum sativum [Edwards 1996]
- epididymis; Homo sapiens, Rattus norvegicus, Equus caballus [Bertelsmann 2007]
- epididymis (GPX5); Mus musculus, Homo sapiens, Rattus norvegicus, Bos taurus, Canis lupus familiaris [Drevet 2006]
- epididymis (Gpx-5); Homo sapiens [Toppo 2008]
- erythrocyte; Bos taurus, Homo sapiens, Rattus norvegicus, Camelus dromedarius [Marinho 1997, Park 2003, Ballihaut 2007, Barschak 2007, Prasad 2008, Gallo 2009, Chafik 2019]
- erythrocyte (activity in erythrocytes from patients with non-small-cell lung cancer and small-cell lung cancer is slightly increased compared to healthy control group); Homo sapiens [Kaynar 2005]
- eyestalk; Palaemon carinicauda [Duan 2013]
- eyestalk (highest levels of transcripts in hepatopancreas, followed by a little lower expression in hemocytes and moderate expression in the tissues of brain, eyestalk, gill, intestine and muscle, with the lowest expression in the heart); Portunus trituberculatus [Li 2016]
- gastrointestinal tract (GPx-2); Homo sapiens [Toppo 2008]
- genital primordium; Globodera rostochiensis [Jones 2004]
- gill; Gobio gobio, Procambarus clarkii, Palaemon carinicauda [Doyen 2012, Xia 2013, Duan 2013]
- gill (highest levels of transcripts in hepatopancreas, followed by a little lower expression in hemocytes and moderate expression in the tissues of brain, eyestalk, gill, intestine and muscle, with the lowest expression in the heart); Portunus trituberculatus [Li 2016]
- gill (low expression); Ruditapes philippinarum [Zhang 2011]
- HAEC cell (GPx-3 is detected at very low levels under basal conditions); Homo sapiens [Westphal 2009]
- heart; Rattus norvegicus [Antunes 2002, Sobekova 2009]
- heart (highest levels of transcripts in hepatopancreas, followed by a little lower expression in hemocytes and moderate expression in the tissues of brain, eyestalk, gill, intestine and muscle, with the lowest expression in the heart); Portunus trituberculatus [Li 2016]
- heart (highest mRNA expression in ovary, followed by pyloric ceca, heart, liver and brain); Oncorhynchus kisutch [Wang 2012]
- heart (highest mRNA expression in pyloric ceca, followed by brain, heart and liver); Oncorhynchus kisutch [Wang 2012]
- heart (overexpression of glutathione peroxidase attenuates myocardial remodeling and preserves diastolic function in diabetic heart); Mus musculus [Matsushima 2006]
- heart (weak expression of pGPx); Bos taurus [Yamasaki 2006]
- hemocyte (highest expression); Palaemon carinicauda [Duan 2013]
- hemocyte (highest levels of transcripts in hepatopancreas, followed by a little lower expression in hemocytes and moderate expression in the tissues of brain, eyestalk, gill, intestine and muscle, with the lowest expression in the heart); Portunus trituberculatus [Li 2016]
- hemocyte (low expression); Ruditapes philippinarum [Zhang 2011]
- Hep-G2 cell; Homo sapiens [Yang 2006b, Guo 2014]
- hepatoma cell; Rattus norvegicus [Thirunavukkarasu 2008]
- hepatopancreas; Procambarus clarkii, Palaemon carinicauda [Xia 2013, Duan 2013]
- hepatopancreas (highest levels of transcripts in hepatopancreas, followed by a little lower expression in hemocytes and moderate expression in the tissues of brain, eyestalk, gill, intestine and muscle, with the lowest expression in the heart); Portunus trituberculatus [Li 2016]
- hepatopancreas (most abundantly expressed in hepatopancreas); Ruditapes philippinarum [Zhang 2011]
- hippocampus; Mus musculus, Rattus norvegicus, Homo sapiens [Yang 2006b, Savaskan 2007a, Savaskan 2007b, Tsuru-Aoyagi 2009]
- HL-60 cell; Homo sapiens [Ding 2007]
- HPAEC cell (human primary pulmonary artery endothelial cells); Homo sapiens [Zhang 2005]
- HPL1D cell (a non-transformed lung epithelial cell line); Homo sapiens [Romanowska 2007]
- HUVEC cell (GPx-3 is detected at very low levels under basal conditions); Homo sapiens [Westphal 2009]
- hypodermis (restricted to); Globodera rostochiensis [Jones 2004]
- integument; Schistosoma mansoni [Dimastrogiovanni 2009]
- internode (very high mRNA level); Oryza sativa [Wang 2017b]
- intestine; Palaemon carinicauda [Duan 2013]
- intestine (GPX2); Mus musculus, Homo sapiens, Rattus norvegicus [Drevet 2006]
- intestine (highest levels of transcripts in hepatopancreas, followed by a little lower expression in hemocytes and moderate expression in the tissues of brain, eyestalk, gill, intestine and muscle, with the lowest expression in the heart); Portunus trituberculatus [Li 2016]
- kidney; Rattus norvegicus, Gobio gobio, Diplodus cervinus [Thirunavukkarasu 2008, Sobekova 2009, Doyen 2012, Branco 2012]
- kidney (GPX1); Mus musculus, Homo sapiens, Rattus norvegicus, Bos taurus, Oryctolagus cuniculus [Drevet 2006]
- kidney (GPX3); Mus musculus, Homo sapiens, Rattus norvegicus, Bos taurus [Drevet 2006]
- kidney (high expression of pGPx); Bos taurus [Yamasaki 2006]
- kidney (significant down-regulation of immunodetectable glutathione peroxidase proteins in remnant kidney in chronic renal failure, glutathione peroxidase activity is not significantly affected); Rattus norvegicus [Sindhu 2005]
- leaf (flag leaf, very high mRNA level); Oryza sativa [Wang 2017b]
- leukocyte; Homo sapiens [Schmutzler 2007]
- liver; Homo sapiens, Mesocricetus auratus, Oncorhynchus mykiss, Rattus norvegicus, Lateolabrax japonicus, Gallus gallus, Thunnus maccoyii, Piaractus mesopotamicus, Mus musculus, Diplodus cervinus [Charmagnol 1983, Chaudiere 1983, Bell 1982, Yoshida 1982, Yoshimura 1980, Nakamura 1974, Splittgerber 1979, Zakowski 1978, Stults 1977, Chu 1993, Hiratsuka 1997, Marinho 1997, Rogers 2002, Garberg 1999, Nagai 2002, Miyazaki 1996, Singh 1994, Thompson 2006, Cunha Bastos 2007, Eybl 2007, Thirunavukkarasu 2008, Sobekova 2009, Shulgin 2008, Wang 2009, Yang 2010]
- liver; further papers [Branco 2012, Nogales 2013]
- liver (activity in brain is much lower than in liver); Mus musculus [Yang 2006b]
- liver (highest expression); Gobio gobio [Doyen 2012]
- liver (highest mRNA expression in ovary, followed by pyloric ceca, heart, liver and brain); Oncorhynchus kisutch [Wang 2012]
- liver (highest mRNA expression in pyloric ceca, followed by brain, heart and liver); Oncorhynchus kisutch [Wang 2012]
- liver (weak expression of pGPx); Bos taurus [Yamasaki 2006]
- lung; Rattus norvegicus, Oryctolagus cuniculus [Chiu 1976, Chiba 1999, Thirunavukkarasu 2008]
- lung (GPX1); Mus musculus, Homo sapiens, Rattus norvegicus, Bos taurus, Oryctolagus cuniculus [Drevet 2006]
- lung (GPX3); Mus musculus, Homo sapiens, Rattus norvegicus, Bos taurus [Drevet 2006]
- lung (weak expression of pGPx); Bos taurus [Yamasaki 2006]
- lung adenocarcinoma cell line; Homo sapiens [Romanowska 2007]
- mantle (low expression); Ruditapes philippinarum [Zhang 2011]
- MM1.R cell; Homo sapiens [Ding 2007]
- MM1.S cell; Homo sapiens [Ding 2007]
- muscle; Gobio gobio [Doyen 2012]
- muscle (highest levels of transcripts in hepatopancreas, followed by a little lower expression in hemocytes and moderate expression in the tissues of brain, eyestalk, gill, intestine and muscle, with the lowest expression in the heart); Portunus trituberculatus [Li 2016]
- muscle (lowest expression); Palaemon carinicauda [Duan 2013]
- muscle (vascular smooth muscles cell); Rattus norvegicus [Yang 2010]
- myoblast (L6 myoblast); Rattus norvegicus [Hidalgo 2014]
- neuron; Mus musculus [Savaskan 2007a]
- neuron (upregulated Gpx-1 activity is associated with neuroprotection in vitro); Mus musculus, Homo sapiens [McLean 2005]
- node (very high mRNA level); Oryza sativa [Wang 2017b]
- olfactory epithelium (GPx-6); Homo sapiens [Toppo 2008]
- oocyte (highly expressed in pre-vitellogenic and mid-vitellogenic oocytes, while no expression is detected in late-vitellogenic oocytes); Metapenaeus ensis [Wu 2010]
- ovarian cumulus cell; Equus caballus [Luciano 2006]
- ovary; Palaemon carinicauda [Duan 2013]
- ovary (extremely highly expressed in ovary); Procambarus clarkii [Xia 2013]
- ovary (highest mRNA expression in ovary, followed by pyloric caeca, heart, liver and brain); Oncorhynchus kisutch [Wang 2012]
- ovary (specifically expressed in shrimp ovaries, but not in other tissues); Metapenaeus ensis [Wu 2010]
- pancreatic beta cell; Homo sapiens, Rattus norvegicus [Robertson 2007]
- pancreatic islet; Mus musculus [Yun 2019]
- pancreatic islet (the intrinsically low level of Gpx activity in the islets sets up the beta cell as an organelle particularly susceptible to oxidative stress secondary to high levels of glucose. Adenoviral overexpression of Gpx increases Gpx activity and protects islets against adverse effects of ribose); Rattus norvegicus [Tanaka 2002]
- parenchyma; Aloe vera [Sabeh 1994]
- peripheral blood mononuclear cell; Homo sapiens [Ramadhani 2022]
- peritoneal cavity (intraperitoneal fat, high expression of pGPx); Bos taurus [Yamasaki 2006]
- placenta; Homo sapiens [Awasthi 1979]
- plasma; Homo sapiens [Jacobson 2007]
- plasma (GPx-3); Homo sapiens [Toppo 2008]
- plasma (GPx-3 is secreted into the plasma); Homo sapiens [Westphal 2009]
- prostate cancer cell (GPx3 is widely inactivated in prostate cancer cells); Homo sapiens [Yu 2007]
- prostate cancer cell line (LNCAP and PC-3); Homo sapiens [Suzuki 2002]
- prostate gland; Homo sapiens [Yu 2007, Takata 2009]
- prostate gland (expression is observed in the membranes of vacuoles contained in prostate secretions as well as in the endothelium of arterioles and venules); Sus scrofa [Jelezarsky 2008]
- pyloric cecum (highest mRNA expression in ovary, followed by pyloric ceca, heart, liver and brain); Oncorhynchus kisutch [Wang 2012]
- pyloric cecum (highest mRNA expression in pyloric ceca, followed by brain, heart and liver); Oncorhynchus kisutch [Wang 2012]
- RAJI cell; Homo sapiens [Ding 2007]
- root; Pisum sativum, Hordeum vulgare [Edwards 1996, Haluskova 2009]
- root (main expression); Oryza sativa [Passaia 2013]
- root (moderate low mRNA level); Oryza sativa [Wang 2017b]
- seed (moderate mRNA level in immature seed); Oryza sativa [Wang 2017b]
- seedling; Pisum sativum, Hordeum vulgare [Edwards 1996, Liu 2011]
- semen; Bos taurus, Sus scrofa [Vaisberg 2005, Jelezarsky 2008]
- seminal plasma; Sus scrofa [Jelezarsky 2008]
- seminal vesicle (GPx is detected in the tubulo-alveolar structures of the gland's parenchyma, in the apical part of secreting epithelial cells of the gland's alveoli, and in the vascular endothelium of blood vessels found in interstitial connective tissue); Sus scrofa [Jelezarsky 2008]
- serum; Gallus gallus, Homo sapiens, Bos taurus [Wang 2009, Takata 2009, Pilarczyk 2012]
- SH-SY5Y cell; Homo sapiens [Franco 2009]
- shoot (very high mRNA level); Oryza sativa [Wang 2017b]
- skeletal muscle; Homo sapiens [Chung 2009]
- skin; Rattus norvegicus [Hiratsuka 1997]
- small intestine; Rattus norvegicus [Bartel 2007]
- small intestine (weak expression of pGPx); Bos taurus [Yamasaki 2006]
- sperm; Homo sapiens, Rattus norvegicus, Equus caballus [Bertelsmann 2007]
- spermatocyte (isozyme n-GPx-4 is specifically expressed in late spermatocytes); Mus musculus [Savaskan 2007a]
- spermatozoon; Sus scrofa [Jelezarsky 2008]
- spermatozoon (GPX4); Mus musculus, Homo sapiens, Rattus norvegicus, Sus scrofa [Drevet 2006]
- spermatozoon (GPX5); Mus musculus, Homo sapiens, Rattus norvegicus, Bos taurus, Canis lupus familiaris [Drevet 2006]
- spleen; Rattus norvegicus, Gobio gobio [Thirunavukkarasu 2008, Doyen 2012]
- spleen (weak expression of pGPx); Bos taurus [Yamasaki 2006]
- stomach; Palaemon carinicauda [Duan 2013]
- stomach (GPX2); Mus musculus, Homo sapiens, Rattus norvegicus [Drevet 2006]
- testis; Podarcis siculus [Guerriero 2019]
- testis (GPX4); Mus musculus, Homo sapiens, Rattus norvegicus, Sus scrofa [Drevet 2006]
- testis (GPx4 is highly expressed in testis); Homo sapiens [Schmutzler 2007]
- thyrocyte (GPx3 is exclusively expressed in thyrocytes); Homo sapiens [Schmutzler 2007]
- thyroid carcinoma cell; Homo sapiens [Schmutzler 2007]
- thyroid gland; Homo sapiens [Schmutzler 2007]
- V-79 cell; Cricetulus griseus [Short 2003]

References:
[Charmagnol 1983] Charmagnol, F.; Sinet, P.M.; Jerome, H. Selenium-dependent and non-selenium-dependent glutathione peroxidases in human tissue extracts (1983), Biochim. Biophys. Acta, 759, 49-57.
[Chaudiere 1983] Chaudiere, J.; Tappel, A.L. Purification and characterization of selenium-glutathione peroxidase from hamster liver (1983), Arch. Biochem. Biophys., 226, 448-457.
[Bell 1982] Bell, J.G.; Cowey, C.B. Comparative studies on glutathionenperoxidase from the liver of rainbow trout (Salmo gairdnerii) (1982), Biochem. Soc. Trans., 10, 451.
[Yoshida 1982] Yoshida, M.; Iwami, K.; Yasumoto, K. Purification and immunochemical analysis of rat liver glutathione peroxidase (1982), Agric. Biol. Chem., 46, 41-46.
[Yoshimura 1980] Yoshimura, S.; Komatsu, N.; Watanabe, K. Purification and immunohistochemical localization of rat liver glutathione peroxidase (1980), Biochim. Biophys. Acta, 621, 130-137.
[Nakamura 1974] Nakamura, W.; Hosoda, S.; Hayashi, K. Purification and properties of rat liver glutathione peroxidase (1974), Biochim. Biophys. Acta, 358, 251-261.
[Splittgerber 1979] Splittgerber, A.G.; Tappel, A.L. Steady state and pre-steady state kinetic properties of rat liver selenium-glutathione peroxidase (1979), J. Biol. Chem., 254, 9807-9813.
[Awasthi 1979] Awasthi, Y.C.; Dao, D.D.; Lal, A.K.; Srivastava, S.K. Purification and properties of glutathione peroxidase from human placenta (1979), Biochem. J., 177, 471-476.
[Zakowski 1978] Zakowski, J.J.; Tappel, A.L. Purification and properties of rat liver mitochondrial glutathione peroxidase (1978), Biochim. Biophys. Acta, 526, 65-76.
[Stults 1977] Stults, F.H.; Forstrom, J.W.; Chiu, D.T.Y.; Tappel, A.L. Rat liver glutathione peroxidase: purification and study of multiple forms (1977), Arch. Biochem. Biophys., 183, 490-497.
[Chiu 1976] Chiu, D.T.Y.; Stults, F.H.; Tappel, A.L Purification and properties of rat lung soluble glutathione peroxidase (1976), Biochim. Biophys. Acta, 445, 558-566.
[Chu 1993] Chu, F.F.; Doroshow, J.H.; Esworthy, R.S. Expression, characterization, and tissue distribution of a new cellular selenium-dependent glutathione peroxidase, GSHPx-GI (1993), J. Biol. Chem., 268, 2571-2576.
[Edwards 1996] Edwards, R. Characterization of glutathione transferases and glutathione peroxidases in pea (Pisum sativum) (1996), Physiol. Plant., 98, 594-604.
[Hiratsuka 1997] Hiratsuka, A.; Yamane, H.; Yamazaki, S.; Ozawa, N.; Watabe, T. Subunit Ya-specific glutathione peroxidase activity toward cholesterol 7-hydroperoxides of glutathione S-transferases in cytosols from rat liver and skin (1997), J. Biol. Chem., 272, 4763-4769.
[Marinho 1997] Marinho, H.S.; Antunes, F.; Pinto, R.E. Role of glutathione peroxidase and phospholipid hydroperoxide glutathione peroxidase in the reduction of lysophospholipid hydroperoxides (1997), Free Radic. Biol. Med., 22, 871-883.
[Chiba 1999] Chiba, N.; Imai, H.; Narashima, K.; Arai, M.; Oshima, G.I.; Kunimoto, M.; Nakagawa, Y. Cellular glutathione peroxidase as a predominant scavenger of hydroperoxyeicosatetraenoic acids in rabbit alveolar macrophages (1999), Biol. Pharm. Bull., 22, 1047-1051.
[Rogers 2002] Rogers, L.K.; Gupta, S.; Welty, S.E.; Hansen, T.N.; Smith, C.V. Nuclear and nucleolar glutathione reductase, peroxidase, and transferase activities in livers of male and female Fischer-344 Rats (2002), Toxicol. Sci., 69, 279-285.
[Sabeh 1994] Sabeh, F.; Wright, T.; Norton, S.J. Purification and characterization of a glutathione peroxidase from the Aloe vera plant (1994), Enzyme Protein, 47, 92-98.
[Garberg 1999] Garberg, P.; Engman, L.; Tolmachev, V.; Lundqvist, H.; Gerdes, R.G.; Cotgreave, I.A. Binding of tellurium to hepatocellular selenoproteins during incubation with inorganic tellurite: consequences for the activity of selenium-dependent glutathione peroxidase (1999), Int. J. Biochem. Cell Biol., 31, 291-301.
[Nagai 2002] Nagai, T.; Yukimoto, T.; Suzuki, N. Glutathione peroxidase from the liver of Japanese sea bass Lateolabrax japonicus (2002), Z. Naturforsch. C, 57, 172-176.
[Miyazaki 1996] Miyazaki, S.; Motoi, Y. Purification and characterisation of chicken liver monomeric glutathione peroxidase (1996), Br. Poult. Sci., 37, 651-660.
[Singh 1994] Singh, A.K.; Dhaunsi, G.S.; Gupta, M.P.; Orak, J.K.; Asayama, K.; Singh, I. Demonstration of glutathione peroxidase in rat liver peroxisomes and its intraorganellar distribution (1994), Arch. Biochem. Biophys., 315, 331-338.
[Sindhu 2005] Sindhu, R.K.; Ehdaie, A.; Farmand, F.; Dhaliwal, K.K.; Nguyen, T.; Zhan, C.D.; Roberts, C.K.; Vaziri, N.D. Expression of catalase and glutathione peroxidase in renal insufficiency (2005), Biochim. Biophys. Acta, 1743, 86-92.
[Antunes 2002] Antunes, F.; Han, D.; Cadenas, E. Relative contributions of heart mitochondria glutathione peroxidase and catalase to H(2)O(2) detoxification in in vivo conditions (2002), Free Radic. Biol. Med., 33, 1260-1267.
[Park 2003] Park, Y.S.; Koh, Y.H.; Takahashi, M.; Miyamoto, Y.; Suzuki, K.; Dohmae, N.; Takio, K.; Honke, K.; Taniguchi, N. Identification of the binding site of methylglyoxal on glutathione peroxidase: methylglyoxal inhibits glutathione peroxidase activity via binding to glutathione binding sites Arg 184 and 185 (2003), Free Radic. Res., 37, 205-211.
[Jones 2004] Jones, J.T.; Reavy, B.; Smant, G.; Prior, A.E. Glutathione peroxidases of the potato cyst nematode Globodera rostochiensis (2004), Gene, 324, 47-54.
[Suzuki 2002] Suzuki, K.; Koike, H.; Matsui, H.; Ono, Y.; Hasumi, M.; Nakazato, H.; Okugi, H.; Sekine, Y.; Oki, K.; Ito, K.; Yamamoto, T.; Fukabori, Y.; Kurokawa, K.; Yamanaka, H. Genistein, a soy isoflavone, induces glutathione peroxidase in the human prostate cancer cell lines LNCaP and PC-3 (2002), Int. J. Cancer, 99, 846-852.
[Short 2003] Short, M.D.; Xie, Y.; Li, L.; Cassidy, P.B.; Roberts, J.C. Characteristics of selenazolidine prodrugs of selenocysteine: toxicity and glutathione peroxidase induction in V79 cells (2003), J. Med. Chem., 46, 3308-3313.
[Tanaka 2002] Tanaka, Y.; Tran, P.O.; Harmon, J.; Robertson, R.P. A role for glutathione peroxidase in protecting pancreatic beta cells against oxidative stress in a model of glucose toxicity (2002), Proc. Natl. Acad. Sci. USA, 99, 12363-12368.
[Matsushima 2006] Matsushima, S.; Kinugawa, S.; Ide, T.; Matsusaka, H.; Inoue, N.; Ohta, Y.; Yokota, T.; Sunagawa, K.; Tsutsui, H. Overexpression of glutathione peroxidase attenuates myocardial remodeling and preserves diastolic function in diabetic heart (2006), Am. J. Physiol. Heart Circ. Physiol., 291, H2237-H2245.
[Kaynar 2005] Kaynar, H.; Meral, M.; Turhan, H.; Keles, M.; Celik, G.; Akcay, F. Glutathione peroxidase, glutathione-S-transferase, catalase, xanthine oxidase, Cu-Zn superoxide dismutase activities, total glutathione, nitric oxide, and malondialdehyde levels in erythrocytes of patients with small cell and non-small cell lung cancer (2005), Cancer Lett., 227, 133-139.
[Yamasaki 2006] Yamasaki, T.; Tahara, K.; Takano, S.; Inoue-Murayama, M.; Rose, M.T.; Minashima, T.; Aso, H.; Ito, S. Mechanism of plasma glutathione peroxidase production in bovine adipocytes (2006), Cell Tissue Res., 326, 139-147.
[Zhang 2005] Zhang, Y.; Handy, D.E.; Loscalzo, J. Adenosine-dependent induction of glutathione peroxidase 1 in human primary endothelial cells and protection against oxidative stress (2005), Circ. Res., 96, 831-837.
[Thompson 2006] Thompson, J.L.; Thomas, P.M.; Schuller, K.A. Purification and properties of a glutathione peroxidase from Southern bluefin tuna (Thunnus maccoyii) liver (2006), Comp. Biochem. Physiol. B, 144B, 86-93.
[McLean 2005] McLean, C.W.; Mirochnitchenko, O.; Claus, C.P.; Noble-Haeusslein, L.J.; Ferriero, D.M. Overexpression of glutathione peroxidase protects immature murine neurons from oxidative stress (2005), Dev. Neurosci., 27, 169-175.
[Romanowska 2007] Romanowska, M.; Kikawa, K.D.; Fields, J.R.; Maciag, A.; North, S.L.; Shiao, Y.H.; Kasprzak, K.S.; Anderson, L.M. Effects of selenium supplementation on expression of glutathione peroxidase isoforms in cultured human lung adenocarcinoma cell lines (2007), Lung Cancer, 55, 35-42.
[Drevet 2006] Drevet, J.R. The antioxidant glutathione peroxidase family and spermatozoa: a complex story (2006), Mol. Cell. Endocrinol., 250, 70-79.
[Luciano 2006] Luciano, A.M.; Goudet, G.; Perazzoli, F.; Lahuec, C.; Gerard, N. Glutathione content and glutathione peroxidase expression in in vivo and in vitro matured equine oocytes (2006), Mol. Reprod. Dev., 73, 658-666.
[Vaisberg 2005] Vaisberg, C.N.; Jelezarsky, L.V.; Dishlianova, B.; Chaushev, T.A. Activity, substrate detection and immunolocalization of glutathione peroxidase (GPx) in bovine reproductive organs and semen (2005), Theriogenology, 64, 416-428.
[Yang 2006b] Yang, M.S.; Chan, H.W.; Yu, L.C. Glutathione peroxidase and glutathione reductase activities are partially responsible for determining the susceptibility of cells to oxidative stress (2006), Toxicology, 226, 126-130.
[Ballihaut 2007] Ballihaut, G.; Mounicou, S.; Lobinski, R. Multitechnique mass-spectrometric approach for the detection of bovine glutathione peroxidase selenoprotein: focus on the selenopeptide (2007), Anal. Bioanal. Chem., 388, 585-591.
[Toppo 2008] Toppo, S.; Vanin, S.; Bosello, V.; Tosatto, S.C. Evolutionary and structural insights into the multifaceted glutathione peroxidase (Gpx) superfamily (2008), Antioxid. Redox Signal., 10, 1501-1514.
[Bertelsmann 2007] Bertelsmann, H.; Kuehbacher, M.; Weseloh, G.; Kyriakopoulos, A.; Behne, D. Sperm nuclei glutathione peroxidases and their occurrence in animal species with cysteine-containing protamines (2007), Biochim. Biophys. Acta, 1770, 1459-1467.
[Cunha Bastos 2007] Cunha Bastos, V.L.; Salles, J.B.; Valente, R.H.; Leon, I.R.; Perales, J.; Dantas, R.F.; Albano, R.M.; Bastos, F.F.; Cunha Bastos, J. Cytosolic glutathione peroxidase from liver of pacu (Piaractus mesopotamicus), a hypoxia-tolerant fish of the Pantanal (2007), Biochimie, 89, 1332-1342.
[Savaskan 2007a] Savaskan, N.E.; Ufer, C.; Kuehn, H.; Borchert, A. Molecular biology of glutathione peroxidase 4: from genomic structure to developmental expression and neural function (2007), Biol. Chem., 388, 1007-1017.
[Schmutzler 2007] Schmutzler, C.; Mentrup, B.; Schomburg, L.; Hoang-Vu, C.; Herzog, V.; Koehrle, J. Selenoproteins of the thyroid gland: expression, localization and possible function of glutathione peroxidase 3 (2007), Biol. Chem., 388, 1053-1059.
[Eybl 2007] Eybl, V.; Kotyzova, D.; Sykora, J.; Topolcan, O.; Pikner, R.; Mihaljevic, M.; Brtko, J.; Glattre, E. Effects of selenium and tellurium on the activity of selenoenzymes glutathione peroxidase and type I iodothyronine deiodinase, trace element thyroid level, and thyroid hormone status in rats (2007), Biol. Trace Elem. Res., 117, 105-114.
[Bartel 2007] Bartel, J.; Bartz, T.; Wolf, C.; Charkiewicz, E.; Kuhbacher, M.; Pohl, T.; Kyriakopoulos, A. Activity of the glutathione peroxidase-2. Differences in the selenium-dependent expression between colon and small intestine (2007), Cancer Genomics Proteomics, 4, 369-372.
[Yu 2007] Yu, Y.P.; Yu, G.; Tseng, G.; Cieply, K.; Nelson, J.; Defrances, M.; Zarnegar, R.; Michalopoulos, G.; Luo, J.H. Glutathione peroxidase 3, deleted or methylated in prostate cancer, suppresses prostate cancer growth and metastasis (2007), Cancer Res., 67, 8043-8050.
[Robertson 2007] Robertson, R.P.; Harmon, J.S. Pancreatic islet beta-cell and oxidative stress: the importance of glutathione peroxidase (2007), FEBS Lett., 581, 3743-3748.
[Savaskan 2007b] Savaskan, N.E.; Borchert, A.; Braeuer, A.U.; Kuhn, H. Role for glutathione peroxidase-4 in brain development and neuronal apoptosis: specific induction of enzyme expression in reactive astrocytes following brain injury (2007), Free Radic. Biol. Med., 43, 191-201.
[Barschak 2007] Barschak, A.G.; Sitta, A.; Deon, M.; Barden, A.T.; Schmitt, G.O.; Dutra-Filho, C.S.; Wajner, M.; Vargas, C.R. Erythrocyte glutathione peroxidase activity and plasma selenium concentration are reduced in maple syrup urine disease patients during treatment (2007), Int. J. Dev. Neurosci., 25, 335-338.
[Prasad 2008] Prasad, C.V.; Kodliwadmath, M.V.; Kodliwadmath, G.B. Erythrocyte glutathione peroxidase, glutathione reductase activities and blood glutathione content in leprosy (2008), J. Infect., 56, 469-473.
[Ding 2007] Ding, W.Q.; Lind, S.E. Phospholipid hydroperoxide glutathione peroxidase plays a role in protecting cancer cells from docosahexaenoic acid-induced cytotoxicity (2007), Mol. Cancer Ther., 6, 1467-1474.
[Thirunavukkarasu 2008] Thirunavukkarasu, C.; Premkumar, K.; Sheriff, A.K.; Sakthisekaran, D. Sodium selenite enhances glutathione peroxidase activity and DNA strand breaks in hepatoma induced by N-nitrosodiethylamine and promoted by phenobarbital (2008), Mol. Cell. Biochem., 310, 129-139.
[Jacobson 2007] Jacobson, G.A.; Yee, K.C.; Ng, C.H. Elevated plasma glutathione peroxidase concentration in acute severe asthma: comparison with plasma glutathione peroxidase activity, selenium and malondialdehyde (2007), Scand. J. Clin. Lab. Invest., 67, 423-430.
[Jelezarsky 2008] Jelezarsky, L.; Vaisberg, C.h.; Chaushev, T.; Sapundjiev, E. Localization and characterization of glutathione peroxidase (GPx) in boar accessory sex glands, seminal plasma, and spermatozoa and activity of GPx in boar semen (2008), Theriogenology, 69, 139-145.
[Sobekova 2009] Sobekova, A.; Holovska, K.; Lenartova, V.; Legath, J.; Javorsky, P. The alteration of glutathione peroxidase activity in rat organs after lead exposure (2009), Acta Physiol. Hung., 96, 37-44.
[Tsuru-Aoyagi 2009] Tsuru-Aoyagi, K.; Potts, M.B.; Trivedi, A.; Pfankuch, T.; Raber, J.; Wendland, M.; Claus, C.P.; Koh, S.E.; Ferriero, D.; Noble-Haeusslein, L.J. Glutathione peroxidase activity modulates recovery in the injured immature brain (2009), Ann. Neurol., 65, 540-549.
[Shulgin 2008] Shulgin, K.; Popova, T.; Rakhmanova, T. Isolation and purification of glutathione peroxidase (2008), Appl. Biochem. Microbiol., 44, 247-250.
[Wang 2009] Wang, Y. Differential effects of sodium selenite and nano-Se on growth performance, tissue Se distribution, and glutathione peroxidase activity of avian broiler (2009), Biol. Trace Elem. Res., 128, 184-190.
[Wu 2010] Wu, L.T.; Chu, K.H. Characterization of an ovary-specific glutathione peroxidase from the shrimp Metapenaeus ensis and its role in crustacean reproduction (2010), Comp. Biochem. Physiol. B, 155, 26-33.
[He 2009] He, T.; Joyner, M.J.; Katusic, Z.S. Aging decreases expression and activity of glutathione peroxidase-1 in human endothelial progenitor cells (2009), Microvasc. Res., 78, 447-452.
[Chung 2009] Chung, S.S.; Kim, M.; Youn, B.S.; Lee, N.S.; Park, J.W.; Lee, I.K.; Lee, Y.S.; Kim, J.B.; Cho, Y.M.; Lee, H.K.; Park, K.S. Glutathione peroxidase 3 mediates the antioxidant effect of peroxisome proliferator-activated receptor gamma in human skeletal muscle cells (2009), Mol. Cell. Biol., 29, 20-30.
[Haluskova 2009] Haluskova, L.; Valentovicova, K.; Huttova, J.; Mistrik, I.; Tamas, L. Effect of abiotic stresses on glutathione peroxidase and glutathione S-transferase activity in barley root tips (2009), Plant Physiol. Biochem., 47, 1069-1074.
[Takata 2009] Takata, Y.; Morris, J.S.; King, I.B.; Kristal, A.R.; Lin, D.W.; Peters, U. Correlation between selenium concentrations and glutathione peroxidase activity in serum and human prostate tissue (2009), Prostate, 69, 1635-1642.
[Dimastrogiovanni 2009] Dimastrogiovanni, D.; Anselmi, M.; Miele, A.E.; Boumis, G.; Petersson, L.; Angelucci, F.; Nola, A.D.; Brunori, M.; Bellelli, A. Combining crystallography and molecular dynamics: The case of Schistosoma mansoni phospholipid glutathione peroxidase (2009), Proteins, 78, 259-270.
[Gallo 2009] Gallo, G.; Martino, G. Red blood cell glutathione peroxidase activity in female nulligravid and pregnant rats (2009), Reprod. Biol. Endocrinol., 7, 7-7.
[Yang 2010] Yang, W.H.; Park, S.Y.; Ji, S.; Kang, J.G.; Kim, J.-E.; Song, H.; Mook-Jung, I.; Choe, K.-M.; Cho, J.W. O-GlcNAcylation regulates hyperglycemia-induced GPX1 activation (2010), Biochem. Biophys. Res. Commun., 391, 756-761.
[Westphal 2009] Westphal, K.; Stangl, V.; Faehling, M.; Dreger, H.; Weller, A.; Baumann, G.; Stangl, K.; Meiners, S. Human-specific induction of glutathione peroxidase-3 by proteasome inhibition in cardiovascular cells (2009), Free Radic. Biol. Med., 47, 1652-1660.
[Franco 2009] Franco, J.L.; Posser, T.; Dunkley, P.R.; Dickson, P.W.; Mattos, J.J.; Martins, R.; Bainy, A.C.; Marques, M.R.; Dafre, A.L.; Farina, M. Methylmercury neurotoxicity is associated with inhibition of the antioxidant enzyme glutathione peroxidase (2009), Free Radic. Biol. Med., 47, 449-457.
[Liu 2011] Liu, K.; Zhao, Y.; Chen, F.; Gu, Z.; Bu, G. Enhanced glutathione peroxidases (GPx) activity in young barley seedlings enriched with selenium (2011), Afr. J. Biotechnol., 10, 11483-11487.
[Wang 2012] Wang, L.; Harris, S.M.; Espinoza, H.M.; McClain, V.; Gallagher, E.P. Characterization of phospholipid hydroperoxide glutathione metabolizing peroxidase (gpx4) isoforms in Coho salmon olfactory and liver tissues and their modulation by cadmium (2012), Aquat. Toxicol., 114-115, 134-141.
[Pilarczyk 2012] Pilarczyk, B.; Jankowiak, D.; Tomza-Marciniak, A.; Pilarczyk, R.; Sablik, P.; Drozd, R.; Tylkowska, A.; Skolmowska, M. Selenium concentration and glutathione peroxidase (GSH-Px) activity in serum of cows at different stages of lactation (2012), Biol. Trace Elem. Res., 147, 91-96.
[Doyen 2012] Doyen, P.; Rodius, F.; Lhoste, L.; Hoffmann, L.; Cauchie, H.M. Identification and mRNA expression of pi-class glutathione S-transferase and selenium-dependent glutathione peroxidase in the gudgeon Gobio gobio exposed to PCB 77 (2012), Comp. Biochem. Physiol. C, 155, 300-306.
[Zhang 2011] Zhang, L.; Liu, X.; Chen, L.; You, L.; Pei, D.; Cong, M.; Zhao, J.; Li, C.; Liu, D.; Yu, J.; Wu, H. Transcriptional regulation of selenium-dependent glutathione peroxidase from Venerupis philippinarum in response to pathogen and contaminants challenge (2011), Fish Shellfish Immunol., 31, 831-837.
[Xia 2013] Xia, X.F.; Zheng, J.J.; Shao, G.M.; Wang, J.L.; Liu, X.S.; Wang, Y.F. Cloning and functional analysis of glutathione peroxidase gene in red swamp crayfish Procambarus clarkii (2013), Fish Shellfish Immunol., 34, 1587-1595.
[Duan 2013] Duan, Y.; Liu, P.; Li, J.; Li, J.; Chen, P. Expression profiles of selenium dependent glutathione peroxidase and glutathione S-transferase from Exopalaemon carinicauda in response to Vibrio anguillarum and WSSV challenge (2013), Fish Shellfish Immunol., 35, 661-670.
[Branco 2012] Branco, V.; Canario, J.; Lu, J.; Holmgren, A.; Carvalho, C. Mercury and selenium interaction in vivo: effects on thioredoxin reductase and glutathione peroxidase (2012), Free Radic. Biol. Med., 52, 781-793.
[Passaia 2013] Passaia, G.; Spagnolo Fonini, L.; Caverzan, A.; Jardim-Messeder, D.; Christoff, A.P.; Gaeta, M.L.; de Araujo Mariath, J.E.; Margis, R.; Margis-Pinheiro, M. The mitochondrial glutathione peroxidase GPX3 is essential for H2O2 homeostasis and root and shoot development in rice (2013), Plant Sci., 208, 93-101.
[Nogales 2013] Nogales, F.; Ojeda, M.L.; Fenutria, M.; Murillo, M.L.; Carreras, O. Role of selenium and glutathione peroxidase on development, growth, and oxidative balance in rat offspring (2013), Reproduction, 146, 659-667.
[Hidalgo 2014] Hidalgo, M.; Marchant, D.; Quidu, P.; Youcef-Ali, K.; Richalet, J.P.; Beaudry, M.; Besse, S.; Launay, T. Oxygen modulates the glutathione peroxidase activity during the L6 myoblast early differentiation process (2014), Cell. Physiol. Biochem., 33, 67-77 .
[Guo 2014] Guo, X.; Yu, Y.; Liu, X.; Zhang, Y.; Guan, T.; Xie, G.; Wei, J. Heterologous expression and characterization of human cellular glutathione peroxidase mutants (2014), IUBMB Life, 66, 212-219 .
[Li 2016] Li, M.; Wang, J.; Song, S.; Li, C. Molecular characterization of a novel nitric oxide synthase gene from Portunus trituberculatus and the roles of NO/O2(-)- generating and antioxidant systems in host immune responses to Hematodinium (2016), Fish Shellfish Immunol., 52, 263-277 .
[Wang 2017b] Wang, X.; Fang, G.; Yang, J.; Li, Y. A thioredoxin-dependent glutathione peroxidase (OsGPX5) is required for rice normal development and salt stress tolerance (2017), Plant Mol. Biol. Rep., 35, 333-342 .
[Chafik 2019] Chafik, A.; Essamadi, A.; Celik, S.; Solak, K.; Mavi, A. Characterization of an interesting selenium-dependent glutathione peroxidase (Se-GPx) protecting cells against environmental stress The Camelus dromedarius erythrocytes Se-GPx (2019), Biocatal. Agricult. Biotechnol., 18, 101000 .
[Yun 2019] Yun, J.; Zhao, Z.; Yan, X.; Vatamaniuk, M.; Lei, X. Glutathione peroxidase-1 inhibits transcription of regenerating islet-derived protein-2 in pancreatic islets (2019), Free Radic. Biol. Med., 134, 385-393 .
[Ramadhani 2022] Ramadhani, D.; Suvifan, V.; Purnami, S.; Rahajeng, N.; Lusiyanti, Y.; Wanandi, S.; Wibowo, H.; Miura, T.; Syaifudin, M. Superoxide dismutase and glutathione peroxidase activities in a population exposed to high indoor radon concentration a preliminary report (2022), Free Radic. Res., 55, 1094-1103 .
[Guerriero 2019] Guerriero, G.; Parisi, C.; Abdel-Gawad, F.; Hentati, O.; DErrico, G. Seasonal and pharmaceutical-induced changes in selenoprotein glutathione peroxidase 4 activity in the reproductive dynamics of the soil biosentinel Podarcis sicula (Chordata Reptilia) (2019), Mol. Reprod. Dev., 86, 1378-1387 .